Altered, Larval development
Key event 339, AOP-Wiki

Level of organisation: Individual
Component: process larval development (GO:0002164), action abnormal
Upstream events: Increase, Renal pathology due to VTG deposition

Part of:
- Estrogen receptor agonism leading to reproductive dysfunction (AOP 29, as adverse outcome)